A biochemical reaction

Equation
Acetyl-CoA + Carnitine <=> CoA + O-Acetylcarnitine

Compounds
CoA (C00010, C21H36N7O16P3S)
Acetyl-CoA (C00024, C23H38N7O17P3S)
Carnitine (C00487, C7H16NO3)
O-Acetylcarnitine (C02571, C9H18NO4)

Substrate-product pairs
CoA / Acetyl-CoA (RC00004)
Carnitine / O-Acetylcarnitine (RC00037)

Name of this reaction: acetyl-CoA:carnitine O-acetyltransferase
KEGG reaction R02396

Enzymes
carnitine O-acetyltransferase (EC 2.3.1.7)

Orthologs
carnitine O-acetyltransferase (CRAT, K00624): human CRAT; budding yeast YAT1, YAT2, CAT2

Cross-references
RHEA: 21139
